# PIK3C2A
Organism: Homo sapiens

Complexes listed under this subunit:
- PIK3C2A x2 [PDB; PDB:6btz, PDB:6bu0, PDB:6bty]